Reactions and enzymes of one metabolic pathway
1. 2 juglone + O2 = 2 3,5-dihydroxy-1,4-naphthoquinone
   enzyme: juglone 3-hydroxylase (EC 1.17.3.4)
   note: natural substrates
   ids: KEGG R04327; MetaCyc JUGLONE-3-MONOOXYGENASE-RXN; BRENDA BR40386
2. 3,5-dihydroxy-1,4-naphthoquinol + NAD+ = 3,5-dihydroxy-1,4-naphthoquinone + NADH + H+
   enzyme:  (EC 1.1.1.M32)
   note: natural substrates
   ids: MetaCyc RXN-17964
3. 3,5-dihydroxy-1,4-naphthoquinol + dioxygen + H2O = 2,3-dihydroxybenzoate + pyruvate + H+
   enzyme: no enzyme assigned
   note: natural substrates
   ids: MetaCyc RXN-17965
Gene names in square brackets are Swiss-Prot proteins with that EC number.

Pathway: juglone degradation (MetaCyc pathway; reactions matched in BKMS-react)